Pathway figure: The PKD1/class II HDAC/MEF2 signaling pathway in skeletal muscle
Paper: Protein Kinase D1 Stimulates MEF2 Activity in Skeletal Muscle and Enhances Muscle Performance . Mi-Sung Kim, et al. Mol Cell Biol. 2008 Jun;28(11):3600-3609. PMC2423294, F8
Possible Homo sapiens genes, matched automatically to the figure's text: PKD2, GANAB, PKD1

Caption: Model for the PKD1/class II HDAC/MEF2 signaling pathway in skeletal muscle. Activation of PKD1 in skeletal muscle induces expression of the slow-twitch-fiber-specific contractile gene program and a subset of oxidative genes via phosphorylation of class II HDACs, which blocks their inhibitory influence on MEF2 as a consequence of their nuclear export. The calcineurin/NFAT pathway promotes the slow-twitch-fiber gene program and up-regulates a subset of oxidative metabolism genes (, , , , ). The CaMK signaling pathway activates slow-twitch-fiber contractile genes and the oxidative metabolism program via activation of MEF2 and coactivator PGC-1 (, ).
